Tm2d1 (MGI:MGI:2137022)
GO-CAM causal activity model. Organism: Mus musculus.

Annotated activities:
- Tm2d1 has G protein-coupled receptor activity [direct assay: PMID 11278849]
- Tm2d1 has amyloid-beta binding [direct assay: PMID 11278849]
- Tm2d1 acts causally upstream of or within apoptotic signaling pathway [direct assay: PMID 11278849]
Other statements:
- Tm2d1 (located in plasma membrane) [direct assay: PMID 11278849]